Organism: Homo sapiens

Regulation collected from pathway and interaction resources:
Signalling regulators without a cited paper, each activates [this gene product]: HRAS, MRAS, NRAS, RAP1A, RRAS, RRAS2, TERF2IP [KEGG]
AR (Androgen receptor) regulates transcription of [this gene product] [HTRIdb; PMID 20610535]
FOXP3 (Forkhead box protein P3) regulates transcription of [this gene product] [HTRIdb; PMID 20554955]
NR1I2 (Nuclear receptor subfamily 1 group I member 2) induces transcription of [this gene product] [HTRI, HTRIdb, DoRothEA confidence D; PMID 19129222]
Binding partners, no direction known: LITAF [HINT, HuRI, IntAct; PMID 33961781, 32296183]; STK3 [HINT, IntAct; PMID 20920251, 24366813, 32707033]

Intercellular roles and location: intracellular

Target: RASSF3
Identifier: Q86WH2
Protein name: Ras association domain-containing protein 3